ModelSEED biochemistry: EC 1.3.1 (part 3 of 5)

577 reactions.

rxn34710 | enoyl-[acyl-carrier-protein] reductase (NADPH) (n-C12:0) | NADPH + 2 H+ + (2E)-Dodecenoyl-[acp] <=> NADP + Dodecanoyl-ACP | EC 1.3.1.10, 1.3.1.39, 2.3.1.85, 2.3.1.86; KEGG R04725; MetaCyc RXN-9534; BiGG EAR120y, ETR1_5, FAS1_5_2; Rhea 41880, 41881, 41882, 41883; also called C-acyltransferase(decarboxylating, oxoacyl- and enoyl-reducing and; Dodecanoyl-[acyl-carrier protein]: malonyl-CoA; Dodecanoyl-[acyl-carrier protein]: malonyl-CoA C-acyltransferase(decarboxylating, oxoacyl- and enoyl-reducing and thioester-hydrolysing); Enoyl-[acyl-carrier protein] reductase [NADPH, B-specific]; not balanced as written (CI:-1); obsolete duplicate of rxn05355, rxn30115
rxn34711 | enoyl-[acyl-carrier-protein] reductase (NADPH) (n-C14:0) | NADPH + 2 H+ + (2E)-Tetradecenoyl-[acp] <=> NADP + Myristoyl-ACPs | EC 1.3.1.10, 1.3.1.39; MetaCyc RXN-9538; BiGG EAR140y; also called trans tetradec-2-enoyl-[ACP] reductase; trans tetradec-2-enoyl-[acyl-carrier-protein] reductase; trans tetradec-2-enoyl-[acyl-carrier-protein] reductase (NADPH, B-specific); not balanced as written (CI:-1); obsolete duplicate of rxn25646
rxn34712 | enoyl-[acyl-carrier-protein] reductase (NADPH) (n-C16:0) | NADPH + H+ + (2E)-Hexadecenoyl-[acp] <=> NADP + Palmitoyl-ACP | EC 1.3.1.10, 1.3.1.39; MetaCyc RXN-9542; BiGG EAR160y; also called trans hexadecenoyl-[acp] reductase (NADPH, B-specific); obsolete duplicate of rxn08393
rxn34716 | enoyl-[acyl-carrier-protein] reductase (NADPH) (n-C4:0) | NADPH + 2 H+ + But-2-enoyl-[acyl-carrier protein] <=> NADP + Butyryl-ACP | EC 1.3.1.10; KEGG R04430; BiGG EAR40y; also called Butyryl-[acyl-carrier protein]:malonyl-CoA; Butyryl-[acyl-carrier protein]:malonyl-CoA C-acyltransferase(decarboxylating, oxoacyl- and enoyl-reducing and thioester-hydrolysing); C-acyltransferase(decarboxylating, oxoacyl- and enoyl-reducing and; butyryl-[acp]:NADP+ trans-2-oxidoreductase; not balanced as written (CI:-2); obsolete duplicate of rxn05353
rxn34717 | enoyl-[acyl-carrier-protein] reductase (NADPH) (n-C6:0) | NADPH + H+ + (2E)-Hexenoyl-[acp] <=> NADP + Hexanoyl-ACP | EC 1.3.1.10, 1.3.1.39, 2.3.1.85; KEGG R04956; MetaCyc RXN-9521; BiGG EAR60y, ETR1_2, FAS1_2_2; Rhea 41832, 41833, 41834, 41835; also called Enoyl-[acyl-carrier protein] reductase [NADPH, B-specific]; Enoyl-[acyl-carrier-protein] reductase [NADH]; Hexanoyl-[acyl-carrier protein]:oxoacyl- and enoyl-reducing and; Hexanoyl-[acyl-carrier protein]:oxoacyl- and enoyl-reducing and thioester-hydrolysing); not balanced as written (CI:-1); obsolete duplicate of rxn05357, rxn30112
rxn34718 | enoyl-[acyl-carrier-protein] reductase (NADPH) (n-C8:0) | NADPH + H+ + (2E)-Octenoyl-[acp] <=> NADP + Octanoyl-ACP | EC 1.3.1.10, 1.3.1.39, 2.3.1.85; KEGG R04959; MetaCyc RXN-9526; BiGG EAR80y, ETR1_3, FAS1_3_2; Rhea 41848, 41849, 41850, 41851; also called C-acyltransferase(decarboxylating, oxoacyl- and enoyl-reducing and; Enoyl-[acyl-carrier protein] reductase [NADPH, B-specific]; Enoyl-[acyl-carrier-protein] reductase [NADH]; Octanoyl-[acyl-carrier protein]:malonyl-CoA; obsolete duplicate of rxn05352, rxn30113
rxn37889 | 1.3.1.10-RXN.d | NADP + Acyl-[acyl-carrier protein] <=> NADPH + H+ + trans-2,3-Dehydroacyl-[acyl-carrier protein] | EC 1.3.1.10, 1.3.1.104, 1.3.1.39; KEGG R01404; MetaCyc 1.3.1.10-RXN, 1.3.1.39-RXN; also called Acyl-[acyl-carrier protein]:NADP+ oxidoreductase; Acyl-[acyl-carrier protein]:NADP+ oxidoreductase (A-specific); NADPH 2-enoyl Co A reductase; acyl-ACP dehydrogenase; obsolete duplicate of rxn05995
rxn38093 | 2,3,4-saturated fatty acyl-[ACP] dehydrogenase | NADP + Saturated-Fatty-Acyl-ACPs <=> NADPH + trans-2,3-Dehydroacyl-[acyl-carrier protein] | EC 1.3.1.10, 1.3.1.104; MetaCyc ENOYL-ACP-REDUCT-NADPH-RXN; not balanced as written (MI:C:-15/H:-28/N:-3/O:-8/P:-1/R:-1|CI:-1); obsolete duplicate of rxn19653
rxn38293 | RXN-10657.d | NADPH + H+ + Trans-D3-cis-D7-tetradecenoyl-ACPs <=> NADP + Cis-Delta7-tetradecenoyl-ACPs | EC 1.3.1.10; MetaCyc RXN-10657; not balanced as written (CPDFORMERROR); obsolete duplicate of rxn21011
rxn38298 | RXN-10661.d | NADPH + 3 H+ + Trans-D3-cis-D9-hexadecenoyl-ACPs <=> NADP + Palmitoleoyl-ACPs | EC 1.3.1.10; MetaCyc RXN-10661; not balanced as written (CI:-2); obsolete duplicate of rxn21015
rxn38334 | RXN-11478.d | NADPH + H+ + Enoylglutaryl-ACP-methyl-esters <=> NADP + Glutaryl-ACP-methyl-esters | EC 1.3.1.10; MetaCyc RXN-11478; obsolete duplicate of rxn21859
rxn38339 | RXN-11482.d | NADPH + H+ + Enoylpimeloyl-ACP-methyl-esters <=> NADP + Pimelyl-[acyl-carrier protein] methyl ester | EC 1.3.1.10; MetaCyc RXN-11482; not balanced as written (MI:C:-14/H:-25/N:-3/O:-8/P:-1/R:-1); obsolete duplicate of rxn21863
rxn38523 | RXN0-2145.d | NADPH + Trans-D3-cis-D5-dodecenoyl-ACPs <=> NADP + H+ + Cis-Delta5-dodecenoyl-ACPs | EC 1.3.1.10; MetaCyc RXN0-2145; not balanced as written (CI:2); obsolete duplicate of rxn26008
rxn38551 | trans-delta2-cis,cis-delta19,31-C50:3-[acyl-carrier protein] reductase (NADPH, B-specific) | NADH + H+ + a trans-delta2-cis,cis-delta19,31-C50:3-[acp] <=> NAD + a cis,cis-delta19,31-C50:2-[acp] | EC 1.3.1.10; MetaCyc RXN1G-1057; also called trans-delta2-cis,cis-delta19,31-C50:3-[acyl-carrier protein] reductase; obsolete duplicate of rxn26537
rxn38552 | trans-delta2-cis,cis-delta13,31-C50:3-[acyl-carrier protein] reductase (NADPH, B-specific) | NADH + H+ + a trans-delta2-cis,cis-delta13,31-C50:3-[acp] <=> NAD + a cis,cis-delta13,31-C50:2-[acp] | EC 1.3.1.10, 1.3.1.al; MetaCyc RXN1G-1117; also called trans-delta2-cis,cis-delta13,31-C50:3-[acyl-carrier protein] reductase; obsolete duplicate of rxn26540
rxn38553 | trans-delta2-cis-delta19-C38:2-[acyl-carrier protein] reductase | NADH + H+ + a trans-delta2-cis-delta19-C38:2-[acp] <=> NAD + a cis-delta19-C38:1-[acp] | EC 1.3.1.10; MetaCyc RXN1G-1130; obsolete duplicate of rxn26541
rxn38558 | trans-delta2-cis,cis-delta15,33-C52:3-[acyl-carrier protein] reductase (NADPH, B-specific) | NADH + H+ + a trans-delta2-cis,cis-delta15,33-C52:3-[acp] <=> NAD + a cis,cis-delta15,33-C52:2-[acp] | EC 1.3.1.10; MetaCyc RXN1G-1325; obsolete duplicate of rxn26557
rxn38571 | trans-delta2-cis-delta5-C24:2-[acyl-carrier protein] reductase (NADH, B-specific) | NADH + H+ + a trans-delta2-cis-delta5-C24:2-[acp] <=> NAD + a cis-delta5-C24:1-[acp] | EC 1.3.1.10; MetaCyc RXN1G-171; obsolete duplicate of rxn26577
rxn38578 | trans-delta2-cis,cis-5,17-C36:3-[acyl-carrier protein] reductase (NADPH, B-specific) | NADH + H+ + a trans-delta2-cis,cis-5,17-C36:3-[acp] <=> NAD + a cis,cis-delta5,17-C36:2-[acp] | EC 1.3.1.10; MetaCyc RXN1G-193; also called trans-delta2-cis,cis-5,17-C36:3-[acyl-carrier protein] reductase; obsolete duplicate of rxn26584
rxn38579 | trans-delta2-cis,cis-delta11,23-C42:3-[acyl-carrier protein] reductase (NADPH, B-specific) | NADH + H+ + a trans-delta2-cis,cis-delta11,23-C42:3-[acp] <=> NAD + a cis,cis-delta11,23-C42:2-[acp] | EC 1.3.1.10; MetaCyc RXN1G-196; also called trans-delta2-cis,cis-delta11,23-C42:3-[acyl-carrier protein] reductase; obsolete duplicate of rxn26585
rxn38583 | trans-delta2-cis-delta11-C30:2[acyl-carrier protein] reductase (NADH, B-specific) | NADH + H+ + a trans-delta2-cis-delta11-C30:2-[acp] <=> NAD + a cis-delta11-C30:1-[acp] | EC 1.3.1.10; MetaCyc RXN1G-210; also called trans-delta2-cis-delta11-C30:2[acyl-carrier protein] reductase; obsolete duplicate of rxn26589
rxn38589 | trans-delta2-cis,cis-delta5,23-C42:3-[acyl-carrier protein] reductase (NADPH, B-specific) | NADH + H+ + a trans-delta2-cis,cis-delta5,23-C42:3-[acp] <=> NAD + a cis,cis-delta5,23-C42:2-[acp] | EC 1.3.1.10; MetaCyc RXN1G-248; also called trans-delta2-cis,cis-delta5,23-C42:3-[acyl-carrier protein] reductase; obsolete duplicate of rxn26595
rxn38600 | trans-delta2-cis,cis-delta17,35-C54:3-[acyl-carrier protein] reductase (NADPH, B-specific) | NADH + H+ + a trans-delta2-cis,cis-delta17,35-C54:3-[acp] <=> NAD + a cis,cis-delta17,35-C54:2-[acp] | EC 1.3.1.10; MetaCyc RXN1G-276; also called trans-delta2-cis,cis-delta17,35-C54:3-[acyl-carrier protein] reductase; obsolete duplicate of rxn26604
rxn38601 | trans-delta2-cis-delta9-C28:2-[acyl-carrier protein] reductase (NADH, B-specific) | NADH + H+ + a trans-delta2-cis-delta9-C28:2-[acp] <=> NAD + a cis-delta9-C28:1-[acp] | EC 1.3.1.10; MetaCyc RXN1G-285; also called trans-delta2-cis-delta9-C28:2-[acyl-carrier protein] reductase; obsolete duplicate of rxn26606
rxn38605 | trans-delta2-cis-delta13-C32:2-[acyl-carrier protein] reductase (NADPH, B-specific) | NADH + H+ + a trans-delta2-cis-delta13-C32:2-[acp] <=> NAD + a cis-delta13-C32:1-[acp] | EC 1.3.1.10; MetaCyc RXN1G-299; also called trans-delta2-cis-delta13-C32:2-[acyl-carrier protein] reductase; obsolete duplicate of rxn26617
rxn38610 | trans-delta2-cis,cis-delta13,25-C44:3-[acyl-carrier protein] reductase (NADPH, B-specific) | NADH + H+ + a trans-delta2-cis,cis-delta13,25-C44:3-[acp] <=> NAD + a cis,cis-delta13,25-C44:2-[acp] | EC 1.3.1.10; MetaCyc RXN1G-337; also called trans-delta2-cis,cis-delta13,25-C44:3-[acyl-carrier protein] reductase; obsolete duplicate of rxn26628
rxn38611 | trans-delta2-cis-cis-delta7-19-C38:3-[acyl-carrier protein] reductase (NADPH, B-specific) | NADH + H+ + a trans-delta2-cis-cis-delta7-19-C38:3-[acp] <=> NAD + a cis,cis-delta7,19-C38:2-[acp] | EC 1.3.1.10; MetaCyc RXN1G-339; also called trans-delta2-cis-cis-delta7-19-C38:3-[acyl-carrier protein] reductase; obsolete duplicate of rxn26629
rxn38618 | trans-delta2-cis-delta7-C26:2-[acyl-carrier protein] reductase (NADH, B-specific) | NADH + H+ + a trans-delta2-cis-delta7-C26:2-[acp] <=> NAD + a cis-delta7-C26:1-[acp] | EC 1.3.1.10; MetaCyc RXN1G-37; also called trans-delta2-cis-delta7-C26:2-[acyl-carrier protein] reductase; obsolete duplicate of rxn26640
rxn38622 | trans-delta2-cis-delta15-C34:2-[acyl-carrier protein] reductase (NADPH, B-specific) | NADH + H+ + a trans-delta2-cis-delta15-C34:2-[acp] <=> NAD + a cis-delta15-C34:1-[acp] | EC 1.3.1.10; MetaCyc RXN1G-396; obsolete duplicate of rxn26645
rxn38630 | trans-delta2-cis,cis-delta7,25-C44:3-[acyl-carrier protein] reductase (NADPH, B-specific) | NADH + H+ + a trans-delta2-cis,cis-delta7,25-C44:3-[acp] <=> NAD + a cis,cis-delta7,25-C44:2-[acp] | EC 1.3.1.10; MetaCyc RXN1G-468; also called trans-delta2-cis,cis-delta7,25-C44:3-[acyl-carrier protein] reductase; obsolete duplicate of rxn26662
rxn38631 | trans-delta2-cis,cis-delta19,37-C56:3-[acyl-carrier protein] reductase (NADPH, B-specific) | NADH + H+ + a trans-delta2-cis,cis-delta19,37-C56:3-[acp] <=> NAD + a cis,cis-delta19-37-C56:2-[acp] | EC 1.3.1.10; MetaCyc RXN1G-471; also called trans-delta2-cis,cis-delta19,37-C56:3-[acyl-carrier protein] reductase; obsolete duplicate of rxn26664
rxn38635 | trans-delta2-cis,cis-9,21-C40:3-[acyl-carrier protein] reductase (NADPH, B-specific) | NADH + H+ + a trans-delta2-cis,cis-9,21-C40:3-[acp] <=> NAD + a cis,cis-delta9,21-C40:2-[acp] | EC 1.3.1.10; MetaCyc RXN1G-509; also called trans-delta2-cis,cis-9,21-C40:3-[acyl-carrier protein] reductase; obsolete duplicate of rxn26672
rxn38636 | trans-delta2-cis,cis-delta15,27-C46:3-[acyl-carrier protein] reductase (NADPH, B-specific) | NADH + H+ + a trans-delta2-cis,cis-delta15,27-C46:3-[acp] <=> NAD + a cis,cis-delta15,27-C46:2-[acp] | EC 1.3.1.10; MetaCyc RXN1G-607; also called trans-delta2-cis,cis-delta15,27-C46:3-[acyl-carrier protein] reductase; obsolete duplicate of rxn26684
rxn38646 | trans-delta2-cis,cis-delta21,39-C58:3-[acyl-carrier protein] reductase (NADPH, B-specific) | NADH + H+ + a trans-delta2-cis,cis-delta21,39-C58:3-[acp] <=> NAD + a cis,cis-delta21,39-C58:2-[acp] | EC 1.3.1.10; MetaCyc RXN1G-679; also called trans-delta2-cis,cis-delta21,39-C58:3-[acyl-carrier protein] reductase; obsolete duplicate of rxn26692
rxn38647 | trans-delta2-cis,cis-delta9,27-C46:3-[acyl-carrier protein] reductase (NADPH, B-specific) | NADH + H+ + a trans-delta2-cis,cis-delta9,27-C46:3-[acp] <=> NAD + a cis,cis-delta9,27-C46:2-[acp] | EC 1.3.1.10; MetaCyc RXN1G-686; also called trans-delta2-cis,cis-delta9,27-C46:3-[acyl-carrier protein] reductase; obsolete duplicate of rxn26693
rxn38654 | trans-delta2-cis,cis-delta17,29-C48:3-[acyl-carrier protein] reductase (NADPH, B-specific) | NADH + H+ + a trans-delta2-cis,cis-delta17,29-C48:3-[acp] <=> NAD + a cis,cis-delta17,29-C48:2-[acp] | EC 1.3.1.10; MetaCyc RXN1G-820; also called trans-delta2-cis,cis-delta17,29-C48:3-[acyl-carrier protein] reductase; obsolete duplicate of rxn26705
rxn38662 | trans-delta2-cis,cis-delta11,29-C48:3-[acyl-carrier protein] reductase (NADPH, B-specific) | NADH + H+ + a trans-delta2-cis,cis-delta11,29-C48:3-[acp] <=> NAD + a cis,cis-delta11,29-C48:2-[acp] | EC 1.3.1.10; MetaCyc RXN1G-915; also called trans-delta2-cis,cis-delta11,29-C48:3-[acyl-carrier protein] reductase; obsolete duplicate of rxn26721
rxn38666 | trans-delta2-cis-delta17-C36:2-[acyl-carrier protein] reductase | NADH + H+ + a trans-delta2-cis-delta17-C36:2-[acp] <=> NAD + a cis-delta17-C36:1-[acp] | EC 1.3.1.10; MetaCyc RXN1G-962; obsolete duplicate of rxn26724
rxn02633 | 3-(2-Hydroxyphenyl)propanoate:NAD+ oxidoreductase | NADH + H+ + trans-2-Hydroxycinnamate => NAD + Melilotate | EC 1.3.1.11; dG'0 -15.5 +/- 0.4 kcal/mol (eQuilibrator); KEGG R03709; MetaCyc COUMARATE-REDUCTASE-RXN; Rhea 21444, 21445, 21446, 21447; also called 2-coumarate reductase; melilotate dehydrogenase
rxn01268 | Prephenate:NAD+ oxidoreductase(decarboxylating) | NAD + Prephenate => NADH + CO2 + p-hydroxyphenylpyruvate | EC 1.3.1.12; KEGG R01728; MetaCyc PREPHENATEDEHYDROG-RXN; BiGG PPND, U52; Rhea 13869, 13870, 13871, 13872; also called Hydroxyphenylpyruvate synthase; Prephanate dehydrogenase; Prephenate dehydrogenase; chorismate mutase-prephenate dehydrogenase
rxn28086 | Prephenate dehydrogenase | NAD + Prephenate => NADH + CO2 + p-hydroxyphenylpyruvate | EC 1.3.1.12; KEGG R01728; MetaCyc PREPHENATEDEHYDROG-RXN; BiGG PPND, U52; Rhea 13869, 13870, 13871, 13872; also called Hydroxyphenylpyruvate synthase; Prephanate dehydrogenase; Prephenate:NAD+ oxidoreductase(decarboxylating); chorismate mutase-prephenate dehydrogenase; obsolete duplicate of rxn01268, rxn33078
rxn33078 | Prephenate dehydrogenase | NAD + Prephenate => NADH + CO2 + p-hydroxyphenylpyruvate | EC 1.3.1.12; KEGG R01728; MetaCyc PREPHENATEDEHYDROG-RXN; BiGG PPND, U52; Rhea 13869, 13870, 13871, 13872; also called Hydroxyphenylpyruvate synthase; Prephanate dehydrogenase; Prephenate:NAD+ oxidoreductase(decarboxylating); chorismate mutase-prephenate dehydrogenase; obsolete duplicate of rxn01268, rxn28086
rxn01269 | Prephenate:NADP+ oxidoreductase(decarboxylating) | NADP + Prephenate => NADPH + CO2 + p-hydroxyphenylpyruvate | EC 1.3.1.13; KEGG R01730; MetaCyc PREPHENATE-DEHYDROGENASE-NADP+-RXN; BiGG PPND2, TYR1; Rhea 21640, 21641, 21642, 21643; also called Prephenate dehydrogenase (NADP+); Prephenate dehydrogenase [NADP+]; prephenate (nicotinamide adenine dinucleotide phosphate) dehydrogenase; prephenate dehydrogenase
rxn31750 | Prephenate dehydrogenase (NADP+) | NADP + Prephenate => NADPH + CO2 + p-hydroxyphenylpyruvate | EC 1.3.1.13; KEGG R01730; MetaCyc PREPHENATE-DEHYDROGENASE-NADP+-RXN; BiGG PPND2, TYR1; Rhea 21640, 21641, 21642, 21643; also called Prephenate dehydrogenase [NADP+]; Prephenate:NADP+ oxidoreductase(decarboxylating); prephenate (nicotinamide adenine dinucleotide phosphate) dehydrogenase; prephenate dehydrogenase; obsolete duplicate of rxn01269
rxn01361 | (S)-dihydroorotate:NAD+ oxidoreductase | NAD + S-Dihydroorotate <=> NADH + H+ + Orotate | EC 1.3.1.14, 1.3.3.2; dG'0 3.8 +/- 0.7 kcal/mol (openTECR); KEGG R01869; MetaCyc OROTATE-REDUCTASE-NADH-RXN; Rhea 13513, 13514, 13515, 13516; also called DHOD (ambiguous); DHODase (ambiguous); DHOdehase (ambiguous); dihydroorotate dehydrogenase (NAD+)
rxn01359 | (S)-dihydroorotate:NADP+ oxidoreductase | NADP + S-Dihydroorotate <=> NADPH + H+ + Orotate | EC 1.3.1.15; dG'0 2.3 +/- 0.3 kcal/mol (eQuilibrator); KEGG R01866; MetaCyc OROTATE-REDUCTASE-NADPH-RXN; Rhea 14861, 14862, 14863, 14864; also called L-5,6-dihydro-orotate:NAD+ oxidoreductase; dihydro-orotic dehydrogenase; dihydroorotate dehydrogenase (NADP+); orotate reductase
rxn02753 | 3-nitropropanoate:NADP+ oxidoreductase | NADP + 3-Nitropropanoate <=> NADPH + H+ + 3-Nitroacrylate | EC 1.3.1.16; KEGG R03900; MetaCyc BETA-NITROACRYLATE-REDUCTASE-RXN; Rhea 23892, 23893, 23894, 23895; also called beta-nitroacrylate reductase
rxn02763 | 3-methyloxindole:NADP+ oxidoreductase | NADPH + H+ + 3-Methyleneoxindole => NADP + 3-Methyloxindole | EC 1.3.1.17; KEGG R03930; MetaCyc 3-METHYLENEOXINDOLE-REDUCTASE-RXN; Rhea 20257, 20258, 20259, 20260; also called 3-methyl-1,3-dihydroindol-2-one:NADP+ oxidoreductase; 3-methyleneoxindole reductase
rxn02328 | 7,8-dihydro-7,8-dihydroxykynurenate:NAD+ oxidoreductase | NAD + 7,8-Dihydro-7,8-dihydroxykynurenate => NADH + H+ + 7,8-Dihydroxykynurenate | EC 1.3.1.18; KEGG R03251; MetaCyc 1.3.1.18-RXN; Rhea 22248, 22249, 22250, 22251; also called 7,8-dihydro-7,8-dihydroxykynurenate dehydrogenase; 7,8-dihydroxykynurenic acid 7,8-diol dehydrogenase; kynurenate-7,8-dihydrodiol dehydrogenase
rxn00583 | cis-1,2-dihydrobenzene-1,2-diol:NAD+ oxidoreductase | NAD + cis-Benzeneglycol => NADH + H+ + Catechol | EC 1.3.1.19; KEGG R00812; MetaCyc 1.3.1.19-RXN; Rhea 15457, 15458, 15459, 15460; also called cis-1,2-dihydrobenzene-1,2-diol dehydrogenase; cis-1,2-dihydrocyclohexa-3,5-diene (nicotinamide adenine dinucleotide) oxidoreductase,; cis-benzene glycol dehydrogenase
rxn02860 | Toluene-cis-1,2-dihydrodiol:NAD+ oxidoreductase | NAD + Toluene-cis-dihydrodiol => NADH + H+ + 3-Methylcatechol | EC 1.3.1.19; KEGG R04088; MetaCyc TOLUENE-DIOL-DEHYDROGENASE-RXN; Rhea 25193, 25194, 25195, 25196; also called Cis-Toluene dihydrodiol dehydrogenase
rxn03655 | R05354 | NAD + Styrene cis-glycol => NADH + H+ + 3-Vinylcatechol | EC 1.3.1.19; KEGG R05354; also called styrene cis-glycol:NAD+ oxidoreductase
rxn04647 | cis-1,2-dihydrobenzene-1,2-diol:NAD+ oxidoreductase | NAD + 3,4,6-Trichloro-cis-1,2-dihydroxycyclohexa-3,5-diene => NADH + H+ + 3,4,6-Trichlorocatechol | EC 1.3.1.19, 1.3.1.an; KEGG R06832; MetaCyc RXN-9880
rxn04672 | cis-1,2-dihydrobenzene-1,2-diol:NAD+ oxidoreductase | NADH + H+ + 3-Chlorocatechol => NAD + 3-Chloro-cis-1,2-dihydroxycyclohexa-3,5-diene | EC 1.3.1.19; KEGG R06857; MetaCyc RXN-9859; Rhea 57608, 57609, 57610, 57611
rxn07517 | 1,2-dihydrophthalic acid:NAD+ oxidoreductase | NAD + 1,2-Dihydrophthalic acid => NADH + H+ + Phthalate | EC 1.3.1.19; KEGG R07703
rxn00585 | trans-1,2-dihydrobenzene-1,2-diol:NADP+ oxidoreductase | NADP + trans-1,2-Dihydrobenzene-1,2-diol => NADPH + H+ + Catechol | EC 1.3.1.20; KEGG R00814; MetaCyc 1.3.1.20-RXN; Rhea 16729, 16730, 16731, 16732; also called dihydrodiol dehydrogenase; trans-1,2-dihydrobenzene-1,2-diol dehydrogenase
rxn04822 | 1,2-Dihydronaphthalene-1,2-diol dehydrogenase | NADP + 1,2-Dihydronaphthalene-1,2-diol => NADPH + H+ + 1,2-Naphthalenediol | EC 1.3.1.20; KEGG R07015
rxn15647 | 1,2-Dihydronaphthalene-1,2-diol dehydrogenase | NADP + cis-1,2-Dihydronaphthalene-1,2-diol => NADPH + H+ + 1,2-Naphthalenediol | EC 1.3.1.20; KEGG R07015
rxn15648 | 1,2-Dihydronaphthalene-1,2-diol dehydrogenase | NADP + trans-1,2-Dihydronaphthalene-1,2-diol => NADPH + H+ + 1,2-Naphthalenediol | EC 1.3.1.20; KEGG R07015; Rhea 65228, 65229, 65230, 65231
rxn32875 | 1,2-Dihydronaphthalene-1,2-diol dehydrogenase | NADP + 1,2-Dihydronaphthalene-1,2-diol => NADPH + H+ + 1,2-Naphthalenediol | EC 1.3.1.20; KEGG R07015; obsolete duplicate of rxn04822, rxn32876
rxn32876 | 1,2-Dihydronaphthalene-1,2-diol dehydrogenase | NADP + 1,2-Dihydronaphthalene-1,2-diol => NADPH + H+ + 1,2-Naphthalenediol | EC 1.3.1.20; KEGG R07015; obsolete duplicate of rxn04822, rxn32875
rxn01058 | Cholesterol:NAD+ delta7-oxidoreductase | NAD + Cholesterol <=> NADH + H+ + Provitamin D3 | EC 1.3.1.21; KEGG R01451
rxn01062 | Cholesterol:NADP+ delta7-oxidoreductase | NADP + Cholesterol <=> NADPH + H+ + Provitamin D3 | EC 1.3.1.21; KEGG R01456; MetaCyc RXN66-323; Rhea 23984, 23985, 23986, 23987; also called 7-dehydrocholesterol reductase
rxn07318 | R07487 | 2 H+ + 5-Dehydroavenasterol <=> Isofucosterol | EC 1.3.1.21; KEGG R07487; not balanced as written (CI:-2)
rxn07323 | R07492 | 24-Methylenecholesterol => 2 H+ + 5-Dehydroepisterol | EC 1.3.1.21; KEGG R07492; not balanced as written (CI:-2)
rxn23902 | RXN-4210.c | 2 NADPH + 5-Dehydroavenasterol => 2 NADP + delta5-Avenasterol | EC 1.3.1.21; MetaCyc RXN-4210; not balanced as written (CI:2)
rxn23903 | RXN-4210.r | 2 NADPH + 5-Dehydroavenasterol => 2 NADP + delta5-Avenasterol | EC 1.3.1.21; MetaCyc RXN-4210; not balanced as written (CI:2); obsolete duplicate of rxn23902
rxn24240 | RXN-707.c | 2 NADPH + 5-Dehydroepisterol => 2 NADP + 24-Methylenecholesterol | EC 1.3.1.21; MetaCyc RXN-707; not balanced as written (CI:2)
rxn24241 | RXN-707.r | 2 NADPH + 5-Dehydroepisterol => 2 NADP + 24-Methylenecholesterol | EC 1.3.1.21; MetaCyc RXN-707; not balanced as written (CI:2); obsolete duplicate of rxn24240
rxn26888 | RXN66-27.c | NADP + Desmosterol <=> NADPH + H+ + 7-Dehydrodesmosterol | EC 1.3.1.21; MetaCyc RXN66-27; Rhea 46740, 46741, 46742, 46743
rxn26889 | RXN66-27.r | NADP + Desmosterol <=> NADPH + H+ + 7-Dehydrodesmosterol | EC 1.3.1.21; MetaCyc RXN66-27; Rhea 46740, 46741, 46742, 46743; obsolete duplicate of rxn26888
rxn26967 | 7-dehydrocholesterol reductase | NADP + Cholesterol <=> NADPH + H+ + Provitamin D3 | EC 1.3.1.21; KEGG R01456; MetaCyc RXN66-323; Rhea 23984, 23985, 23986, 23987; also called Cholesterol:NADP+ delta7-oxidoreductase; cholesterol:NADP+ delta7-oxidoreductase; obsolete duplicate of rxn01062, rxn38682
rxn32529 | Cholesterol:NAD+ delta7-oxidoreductase | NADH + H+ + Provitamin D3 <=> NAD + Cholesterol | EC 1.3.1.21; KEGG R01451; obsolete duplicate of rxn01058
rxn38682 | RXN66-323.e | NADP + Cholesterol <=> NADPH + H+ + Provitamin D3 | EC 1.3.1.21; KEGG R01456; MetaCyc RXN66-323; Rhea 23984, 23985, 23986, 23987; also called 7-dehydrocholesterol reductase; Cholesterol:NADP+ delta7-oxidoreductase; cholesterol:NADP+ delta7-oxidoreductase; obsolete duplicate of rxn01062, rxn26967
rxn43532 | unnamed reaction | NADP + delta5-Avenasterol <=> NADPH + H+ + 5-Dehydroavenasterol | EC 1.3.1.21; MetaCyc RXN-4210
rxn01583 | 5alpha-pregnane-3,20-dione:NADP+ 5-oxidoreductase | NADP + 5alpha-Pregnane-3,20-dione <=> NADPH + H+ + Progesterone | EC 1.3.1.22, 1.3.1.30; KEGG R02208; MetaCyc PROGESTERONE-5-ALPHA-REDUCTASE-RXN; Rhea 21952, 21953, 21954, 21955; also called 5alpha-pregnan-3,20-dione:NADP+ 5-oxidoreductase; 5alpha-pregnane-3,20-dione:NADP+ delta4-oxidoreductase; delta4-steroid 5alpha-reductase (progesterone); progesterone 5alpha-reductase
rxn01901 | 5alpha-cholestan-3-one:NADP+ delta4-oxidoreductase | NADP + 5alpha-Cholestan-3-one <=> NADPH + H+ + Cholestenone | EC 1.3.1.22; KEGG R02610; MetaCyc CHOLESTENONE-5-ALPHA-REDUCTASE-RXN; Rhea 24552, 24553, 24554, 24555; also called 3-oxo-5alpha-steroid:NADP+ delta4-oxidoreductase; 3-oxosteroid 5alpha-reductase; 3-oxosteroid delta4-dehydrogenase; 4-ene-3-oxosteroid 5alpha-reductase
rxn01722 | Bilirubin:NAD+ oxidoreductase | NAD + Bilirubin <=> NADH + H+ + Biliverdin | EC 1.3.1.24; KEGG R02391; MetaCyc BILIVERDIN-REDUCTASE-RXN; Rhea 15797, 15798, 15799, 15800; also called bilirubin:NAD(P)+ oxidoreductase; biliverdin reductase
rxn01723 | Bilirubin:NADP+ oxidoreductase | NADP + Bilirubin <=> NADPH + H+ + Biliverdin | EC 1.3.1.24; KEGG R02393; MetaCyc BILIVERDIN-REDUCTASE-RXN; Rhea 15793, 15794, 15795, 15796; also called bilirubin:NAD(P)+ oxidoreductase; biliverdin reductase; biliverdin reductase (nad(p)h)
rxn19234 | bilirubin:NAD(P)+ oxidoreductase | Bilirubin + NAD-P-OR-NOP <=> H+ + Biliverdin + NADH-P-OR-NOP | EC 1.3.1.24; MetaCyc BILIVERDIN-REDUCTASE-RXN; also called biliverdin reductase
rxn35376 | biliverdin reductase (nad(p)h) | NADPH + H+ + Biliverdin <=> NADP + Bilirubin | EC 1.3.1.24; KEGG R02393; MetaCyc BILIVERDIN-REDUCTASE-RXN; Rhea 15793, 15794, 15795, 15796; also called Bilirubin:NADP+ oxidoreductase; bilirubin:NAD(P)+ oxidoreductase; biliverdin reductase; obsolete duplicate of rxn01723
rxn00584 | (1R,6S)-1,6-dihydroxycyclohexa-2,4-diene-1-carboxylate:NAD+ oxidoreductase (decarboxylating) | NAD + cis-1,2-dihydroxybenzoate => NADH + CO2 + Catechol | EC 1.3.1.25; KEGG R00813; MetaCyc 1.3.1.25-RXN; BiGG BZDIOLDH; Rhea 11560, 11561, 11562, 11563; also called (1R,6R)-1,6-dihydroxycyclohexa-2,4-diene-1-carboxylate:NAD+ oxidoreductase (decarboxylating); 1,2-dihydrodihydroxybenzoate dehydrogenase; 1,6-dihydroxycyclohexa-2,4-diene-1-carboxylate dehydrogenase; 2-hydro-1,2-dihydroxybenzoate dehydrogenase
rxn00591 | 1,6-dihydroxycyclohexa-2,4-diene-1-carboxylate:NAD+ oxidoreductase | NAD + 1,2-Dihydroxycyclohexa-3,5-diene-1-carboxylate => NADH + CO2 + Catechol | EC 1.3.1.25; also called (decarboxylating)
rxn07899 | 3-fluorocyclohexadiene-cis,cis-1,2-diol-1-carboxylate:NAD+oxidoreductase (decarboxylating) | NAD + 3-Fluorocyclohexadiene-cis,cis-1,2-diol-1-carboxylate <=> NADH + CO2 + 3-Fluorocatechol | EC 1.3.1.25; KEGG R08111; also called 3-fluorocyclohexadiene-cis,cis-1,2-diol-1-; carboxylate:NAD+oxidoreductase (decarboxylating)
rxn07900 | 5-Fluorocyclohexadiene-cis,cis-1,2-diol-1-carboxylate:NAD+oxidoreductase (decarboxylating) | NAD + 5-Fluorocyclohexadiene-cis,cis-1,2-diol-1-carboxylate <=> NADH + CO2 + 4-Fluorocatechol | EC 1.3.1.25; KEGG R08112; also called 5-Fluorocyclohexadiene-cis,cis-1,2-diol-1-; carboxylate:NAD+oxidoreductase (decarboxylating)
rxn07901 | 4-fluorocyclohexadiene-cis,cis-1,2-diol-1-carboxylate:NAD+oxidoreductase (decarboxylating) | NAD + 4-Fluorocyclohexadiene-cis,cis-1,2-diol-1-carboxylate <=> NADH + CO2 + 4-Fluorocatechol | EC 1.3.1.25; KEGG R08113; also called 4-fluorocyclohexadiene-cis,cis-1,2-diol-1-; carboxylate:NAD+oxidoreductase (decarboxylating)
rxn02928 | 2,3,4,5-Tetrahydrodipicolinate:NAD+ oxidoreductase | NAD + tetrahydrodipicolinate <=> NADH + H+ + Dihydrodipicolinate | EC 1.3.1.26; KEGG R04198; MetaCyc DIHYDROPICRED-RXN; also called (S)-2,3,4,5-tetrahydropyridine-2,6-dicarboxylate:NAD(P)+ oxidoreductase; 2,3,4,5-tetrahydrodipicolinate:NAD(P)+ oxidoreductase; dihydrodipicolinate reductase; dihydrodipicolinic acid reductase
rxn02929 | 2,3,4,5-Tetrahydrodipicolinate:NADP+ oxidoreductase | NADP + tetrahydrodipicolinate <=> NADPH + H+ + Dihydrodipicolinate | EC 1.3.1.26; KEGG R04199; MetaCyc DIHYDROPICRED-RXN; BiGG DHDPRy; also called (S)-2,3,4,5-tetrahydropyridine-2,6-dicarboxylate:NAD(P)+ oxidoreductase; 2,3,4,5-tetrahydrodipicolinate:NAD(P)+ oxidoreductase; dihydrodipicolinate reductase; dihydrodipicolinate reductase (NADPH)
rxn19543 | dihydrodipicolinate reductase | tetrahydrodipicolinate + NAD-P-OR-NOP <=> H+ + Dihydrodipicolinate + NADH-P-OR-NOP | EC 1.3.1.26; MetaCyc DIHYDROPICRED-RXN; also called (S)-2,3,4,5-tetrahydropyridine-2,6-dicarboxylate:NAD(P)+ oxidoreductase; 2,3,4,5-tetrahydrodipicolinate:NAD(P)+ oxidoreductase; dihydrodipicolinic acid reductase
rxn27814 | (S)-2,3,4,5-tetrahydropyridine-2,6-dicarboxylate:NAD(P)+ oxidoreductase | tetrahydrodipicolinate + NAD-P-OR-NOP <=> H+ + Dihydrodipicolinate + NADH-P-OR-NOP | EC 1.3.1.26; MetaCyc DIHYDROPICRED-RXN; also called 2,3,4,5-tetrahydrodipicolinate:NAD(P)+ oxidoreductase; dihydrodipicolinate reductase; dihydrodipicolinic acid reductase; obsolete duplicate of rxn19543
rxn27815 | (S)-2,3,4,5-tetrahydropyridine-2,6-dicarboxylate:NAD(P)+ oxidoreductase | NADP + tetrahydrodipicolinate <=> NADPH + H+ + Dihydrodipicolinate | EC 1.3.1.26; KEGG R04199; MetaCyc DIHYDROPICRED-RXN; BiGG DHDPRy; also called 2,3,4,5-Tetrahydrodipicolinate:NADP+ oxidoreductase; 2,3,4,5-tetrahydrodipicolinate:NAD(P)+ oxidoreductase; dihydrodipicolinate reductase; dihydrodipicolinate reductase (NADPH); obsolete duplicate of rxn02929
rxn27816 | (S)-2,3,4,5-tetrahydropyridine-2,6-dicarboxylate:NAD(P)+ oxidoreductase | NAD + tetrahydrodipicolinate <=> NADH + H+ + Dihydrodipicolinate | EC 1.3.1.26; KEGG R04198; MetaCyc DIHYDROPICRED-RXN; also called 2,3,4,5-Tetrahydrodipicolinate:NAD+ oxidoreductase; 2,3,4,5-tetrahydrodipicolinate:NAD(P)+ oxidoreductase; dihydrodipicolinate reductase; dihydrodipicolinic acid reductase; obsolete duplicate of rxn02928
rxn01782 | hexadecanal:NADP+ delta2-oxidoreductase | NADPH + H+ + 2-trans-Hexadecenal => NADP + Hexadecanal | EC 1.3.1.27; dG'0 -15.5 +/- 0.4 kcal/mol (eQuilibrator); KEGG R02463; MetaCyc 2-HEXADECENAL-REDUCTASE-RXN; Rhea 12444, 12445, 12446, 12447; also called 2-alkenal reductase; 2-hexadecenal reductase; hexadecanal: NADP+ oxidoreductase
rxn01094 | 2,3-dihydro-2,3-dihydroxybenzoate:NAD+ oxidoreductase | NAD + 2,3-Dihydroxy-2,3-dihydrobenzoate => NADH + H+ + 2,3-Dihydroxybenzoate | EC 1.3.1.28; KEGG R01505; MetaCyc DHBDEHYD-RXN; Rhea 23824, 23825, 23826, 23827; also called (2S,3S)-2,3-dihydro-2,3-dihydroxybenzoate:NAD+ oxidoreductase; 2,3-DHB dehydrogenase; 2,3-dihydro-2,3-dihydroxybenzoate dehydrogenase
rxn30008 | 2,3-dihydro-2,3-dihydroxybenzoate dehydrogenase | NAD + 2,3-Dihydro-2,3-dihydroxybenzoate <=> NADH + H+ + 2,3-Dihydroxybenzoate | EC 1.3.1.28; BiGG DHBD
rxn38072 | DHBDEHYD-RXN.d | NAD + 2,3-Dihydroxy-2,3-dihydrobenzoate => NADH + H+ + 2,3-Dihydroxybenzoate | EC 1.3.1.28; KEGG R01505; MetaCyc DHBDEHYD-RXN; Rhea 23824, 23825, 23826, 23827; also called (2S,3S)-2,3-dihydro-2,3-dihydroxybenzoate:NAD+ oxidoreductase; 2,3-DHB dehydrogenase; 2,3-dihydro-2,3-dihydroxybenzoate dehydrogenase; 2,3-dihydro-2,3-dihydroxybenzoate:NAD+ oxidoreductase; obsolete duplicate of rxn01094, rxn38073, rxn38074, rxn38075, rxn38076
rxn38073 | DHBDEHYD-RXN.e | NAD + 2,3-Dihydroxy-2,3-dihydrobenzoate => NADH + H+ + 2,3-Dihydroxybenzoate | EC 1.3.1.28; KEGG R01505; MetaCyc DHBDEHYD-RXN; Rhea 23824, 23825, 23826, 23827; also called (2S,3S)-2,3-dihydro-2,3-dihydroxybenzoate:NAD+ oxidoreductase; 2,3-DHB dehydrogenase; 2,3-dihydro-2,3-dihydroxybenzoate dehydrogenase; 2,3-dihydro-2,3-dihydroxybenzoate:NAD+ oxidoreductase; obsolete duplicate of rxn01094, rxn38072, rxn38074, rxn38075, rxn38076
rxn38074 | DHBDEHYD-RXN.m | NAD + 2,3-Dihydroxy-2,3-dihydrobenzoate => NADH + H+ + 2,3-Dihydroxybenzoate | EC 1.3.1.28; KEGG R01505; MetaCyc DHBDEHYD-RXN; Rhea 23824, 23825, 23826, 23827; also called (2S,3S)-2,3-dihydro-2,3-dihydroxybenzoate:NAD+ oxidoreductase; 2,3-DHB dehydrogenase; 2,3-dihydro-2,3-dihydroxybenzoate dehydrogenase; 2,3-dihydro-2,3-dihydroxybenzoate:NAD+ oxidoreductase; obsolete duplicate of rxn01094, rxn38072, rxn38073, rxn38075, rxn38076
rxn38075 | DHBDEHYD-RXN.n | NAD + 2,3-Dihydroxy-2,3-dihydrobenzoate => NADH + H+ + 2,3-Dihydroxybenzoate | EC 1.3.1.28; KEGG R01505; MetaCyc DHBDEHYD-RXN; Rhea 23824, 23825, 23826, 23827; also called (2S,3S)-2,3-dihydro-2,3-dihydroxybenzoate:NAD+ oxidoreductase; 2,3-DHB dehydrogenase; 2,3-dihydro-2,3-dihydroxybenzoate dehydrogenase; 2,3-dihydro-2,3-dihydroxybenzoate:NAD+ oxidoreductase; obsolete duplicate of rxn01094, rxn38072, rxn38073, rxn38074, rxn38076
rxn38076 | DHBDEHYD-RXN.w | NAD + 2,3-Dihydroxy-2,3-dihydrobenzoate => NADH + H+ + 2,3-Dihydroxybenzoate | EC 1.3.1.28; KEGG R01505; MetaCyc DHBDEHYD-RXN; Rhea 23824, 23825, 23826, 23827; also called (2S,3S)-2,3-dihydro-2,3-dihydroxybenzoate:NAD+ oxidoreductase; 2,3-DHB dehydrogenase; 2,3-dihydro-2,3-dihydroxybenzoate dehydrogenase; 2,3-dihydro-2,3-dihydroxybenzoate:NAD+ oxidoreductase; obsolete duplicate of rxn01094, rxn38072, rxn38073, rxn38074, rxn38075
rxn02877 | cis-1,2-dihydronaphthalene-1,2-diol:NAD+ 1,2-oxidoreductase | NAD + cis-1,2-Dihydronaphthalene-1,2-diol => NADH + H+ + 1,2-Naphthalenediol | EC 1.3.1.29; KEGG R04115; MetaCyc 1.3.1.29-RXN; Rhea 11832, 11833, 11834, 11835; also called (+)-cis-naphthalene dihydrodiol dehydrogenase; cis-1,2-dihydro-1,2-dihydroxynaphthalene dehydrogenase; cis-dihydrodiol naphthalene dehydrogenase; naphthalene dihydrodiol dehydrogenase
rxn04719 | cis-1,2-dihydronaphthalene-1,2-diol:NAD+ 1,2-oxidoreductase | NAD + cis-1,2-Dihydroxy-1,2-dihydro-8-methylnaphthalene => NADH + H+ + 1,2-Dihydroxy-8-methylnaphthalene | EC 1.3.1.29; KEGG R06910
rxn04740 | cis-1,2-dihydronaphthalene-1,2-diol:NAD+ 1,2-oxidoreductase | NAD + cis-1,2-Dihydroxy-1,2-dihydro-7-hydroxymethylnaphthalene => NADH + H+ + 1,2-Dihydroxy-7-hydroxymethylnaphthalene | EC 1.3.1.29; KEGG R06931